Caption: Growth factor (doughnut) receptor engagement signals TOR activation through PI3K and MYC activation through the MEK-ERK pathway. MYC in turn stimulates genes involved in amino acid import and protein synthesis, particularly the aminoacyl-tRNA synthetases. The imported amino acids, such as leucine, further activate mTOR activity. The timing of events is only for heuristic purposes and is not based on evidence.
Paper: MYC, Metabolism, Cell Growth, and Tumorigenesis. Chi V. Dang. Cold Spring Harb Perspect Med. 2013 Aug;3(8):a014217. PMC3721271, F1
Pathway figure: Growth factor (doughnut) receptor engagement signals TOR activation through PI3K and MYC activation through the MEK-ERK pathway
